# GHR
Organism: Homo sapiens
Protein name: Growth hormone receptor

Ligands in cell-cell communication lists:
1. GH1 (Somatotropin): listed by CellCall (via LIANA), CellChatDB (via LIANA), CellChatDB v2, CellPhoneDB (via LIANA), CellPhoneDB v5, CellTalkDB, Cellinker (via LIANA), ConnectomeDB2025, Guide to Pharmacology (via LIANA), ICELLNET (via LIANA), ICELLNET v2, LIANA consensus, LRdb, NicheNet v1, NicheNet v2, OmniPath ligrecextra, Pavlicev 2017, Qiao 2014, Ramilowski 2015, connectomeDB2020, iTALK; GH signalling; secreted signaling; KEGG: hsa04060; Signaling by Somatotropin; ligand-receptor; Cytokine: type 1; secreted ligand; literature supported; stimulation; PMID 2387255, 7862673, 12105275, 1935820, 1549776, 31279174, 31100495, 9030599, 11851338, 9571026, 8943276, 24243840, 33312162, 17500058, 29145629, 21889455, 9353194, 23331499, 7691587, 1948064, 2825030, 26713839, 3349036, 19927328, 24280222, 10551877
2. GH2 (Growth hormone variant): listed by CellCall (via LIANA), CellPhoneDB (via LIANA), CellPhoneDB v5, CellTalkDB, Cellinker (via LIANA), ConnectomeDB2025, Guide to Pharmacology (via LIANA), ICELLNET (via LIANA), ICELLNET v2, LIANA consensus, LRdb, NicheNet v1, NicheNet v2, OmniPath ligrecextra, Pavlicev 2017, Qiao 2014, Ramilowski 2015, connectomeDB2020, iTALK; Signaling by Somatotropin; ligand-receptor; Cytokine: type 1; secreted ligand; literature supported; stimulation; PMID 2387255, 1955498
3. CSHL1 (Chorionic somatomammotropin hormone-like 1): listed by CellTalkDB, LIANA consensus, LRdb, NicheNet v1, NicheNet v2, OmniPath ligrecextra, Pavlicev 2017, Ramilowski 2015, iTALK; putative; PMID 32196115
4. CSH1 (Chorionic somatomammotropin hormone 1): listed by NicheNet v1, NicheNet v2, Pavlicev 2017
5. CSH2 (Chorionic somatomammotropin hormone 2): listed by NicheNet v2, Pavlicev 2017
6. ADAM17 (Disintegrin and metalloproteinase domain-containing protein 17): listed by NicheNet v1; predicted
7. IGF1R (Insulin-like growth factor 1 receptor): listed by Cellinker (via LIANA)
8. PTPRC (Receptor-type tyrosine-protein phosphatase C): listed by NicheNet v1; predicted
9. Sulfate: listed by MetaLinksDB; metabolite binding; score 800